Relations of Homo sapiens ZNF516-AS1 in Comparative Toxicogenomics Database, through Pathway Commons

ZNF516-AS1 is affected by sodium arsenite [PMID 34032870].